A lipid-related gene of Macaca mulatta (LIPID MAPS Proteome Database).

EC Number: 2.7.1.149
Summary: mouse homolog is kinase which catalyzes the synthesis of phosphatidylinositol 4, 5-bisphosphate, an essential lipid molecule in various cellular processes [RGD, Feb 2006]
KEGG pathways: Inositol phosphate metabolism; Phosphatidylinositol signaling system; Regulation of actin cytoskeleton
GO function: 1-phosphatidylinositol-5-phosphate 4-kinase activity (IEA); ATP binding (IEA)
GO component: cytoplasm (IEA); nucleus (IEA); plasma membrane (IEA)
Domains: Phosphatidylinositol-4-phosphate 5-kinase; Phosphatidylinositol-4-phosphate 5-kinase, C-terminal; Phosphatidylinositol-4-phosphate 5-kinase, N-terminal domain; Phosphatidylinositol-4-phosphate 5-kinase, core; Phosphatidylinositol-4-phosphate 5-kinase, core, subgroup

Name of this entry: Pip4k2a, phosphatidylinositol-5-phosphate 4-kinase, type II, alpha (Macaca mulatta).